6,7-dihydroxy-3-isocyanochromen-2-one (cpd33037) in ModelSEED biochemistry

formula C10H5NO4, charge 0, mass 203.154; SMILES [C-]#[N+]c1cc2cc(O)c(O)cc2oc1=O; InChIKey PBXVYKHISUQHKY-UHFFFAOYSA-N

Synonyms: paerucumarin

MetaCyc CPD-20762

Formed in:
- O2 + H+ + (2E)-3-(4-hydroxyphenyl)-2-isocyanoprop-2-enoate <=> H2O + 6,7-dihydroxy-3-isocyanochromen-2-one (rxn45265, EC 1.14.18.M1)
- O2 + FADH2 + 7-hydroxy-3-isocyanochromen-2-one => H2O + FAD + 6,7-dihydroxy-3-isocyanochromen-2-one (rxn47984)
Consumed in:
- 6,7-dihydroxy-3-isocyanochromen-2-one => H+ + (2E)-3-(3,4-dioxocyclohexa-1,5-dien-1-yl)-2-isocyanoprop-2-enoate (rxn41532)